PTDSS2 (Homo sapiens): relations recorded in KEGG
The pairs below are inferred automatically from reactions and complexes. Any citations are for those, not for the pair itself.

PTDSS2 catalyses a step that follows the step catalysed by ENPP2 [PMID 12176993, 19014349]; PIGG; SRR.
PTDSS2 catalyses a step that precedes the step catalysed by PIGG; SARS1 [PMID 19014349]; SARS2 [PMID 19014349]; SDS [PMID 2674117, 18342636, 19014349]; SRR [PMID 11054547, 19014349].